Relations of Homo sapiens ARHGAP39 in Comparative Toxicogenomics Database, through Pathway Commons
Pathway Commons computed the links between genes from records about chemicals. Many just mean that two genes share a chemical or a treatment in the cited papers.

ARHGAP39 has its expression controlled by INS [PMID 28628672].
ARHGAP39 has its state changed by CXCL8 [PMID 25435355, 28238931]; HSPA1A [PMID 25435355, 31730894].
ARHGAP39 is affected by 2,2',5,5'-tetrachlorobiphenyl [PMID 36804509]; 3-isobutyl-1-methyl-7H-xanthine [PMID 28628672]; 4,4'-sulfonyldiphenol [PMID 28628672]; Aflatoxin B2 alpha [PMID 30157460]; FR900359 [PMID 37730182]; N(alpha)-methyl-L-tryptophan [PMID 31054353]; aflatoxin B1 [PMID 30157460]; aristolochic acid A [PMID 33212167]; benzo[a]pyrene [PMID 25435355, 27901495, 30157460]; benzo[a]pyrene diol epoxide I [PMID 26238291]; benzo[e]pyrene [PMID 30157460]; bisphenol A [PMID 31601247]; caffeine [PMID 35688186]; cisplatin [PMID 27392435]; coumestrol [PMID 19167446]; dexamethasone [PMID 28628672]; dicrotophos [PMID 28302478]; indometacin [PMID 28628672]; methapyrilene [PMID 30157460]; paracetamol [PMID 29067470]; temozolomide [PMID 31758290]; urethane [PMID 28818685]; valproic acid [PMID 29154799].